O1a-O2b:*-P1b:C1d-C1d
KEGG reaction class RC01439 (atom-type changes at the reaction centre, the different atoms and the matched atoms)

Substrate-product pairs:
* (R)-Mevalonate / (R)-Mevalonate 3-phosphate
* 4-(Cytidine 5'-diphospho)-2-C-methyl-D-erythritol / 2-Phospho-4-(cytidine 5'-diphospho)-2-C-methyl-D-erythritol

Reactions:
* 4-(Cytidine 5'-diphospho)-2-C-methyl-D-erythritol + ATP <=> 2-Phospho-4-(cytidine 5'-diphospho)-2-C-methyl-D-erythritol + ADP (R05634)
* (R)-Mevalonate + ATP <=> (R)-Mevalonate 3-phosphate + ADP (R10779)

Pathways:
* Terpenoid backbone biosynthesis (rn00900)
* Metabolic pathways (rn01100)
* Biosynthesis of secondary metabolites (rn01110)

Orthologs:
* 4-diphosphocytidyl-2-C-methyl-D-erythritol kinase [EC:2.7.1.148] (K00919)
* mevalonate-3-kinase [EC:2.7.1.185] (K18689)
